Organism: Rattus norvegicus
Source: CORUM
Cell line: brain
Purification: pull down
Reference: PMID 11867766

Subunits (3):
- Nos1 (nitric oxide synthase 1): Nitric oxide synthase, brain
- Syn1 (synapsin I): Synapsin-1 
- Nos1ap (nitric oxide synthase 1 adaptor protein): Carboxyl-terminal PDZ ligand of neuronal nitric oxide synthase protein 

Complex: nNos-Capon-Syn1 complex
CAPON has been found to function as an adapter protein linking nNOS to specific targets such as Dexras1 and synapsins. The results suggest a mechanism for specific actions of NO at presynaptic sites.
Functions: nitric oxide mediated signal transduction
